GTA1 (SGD:S000000769)
Organism: Saccharomyces cerevisiae S288C
Type: Gene Ontology causal activity model

Annotated activities:
- GTA1 has no recorded molecular function [no data found: GO_REF:0000015]
- GTA1 has no recorded biological process [no data found: GO_REF:0000015]
Other statements:
- GTA1 (located in cell periphery) [high throughput direct assay: PMID 26928762]
- GTA1 (located in endoplasmic reticulum) [high throughput direct assay: PMID 14562095]